Reactions of a pathway with the enzymes measured for them
1. Succinate + Acceptor <-> Fumarate + Reduced acceptor
   succinate dehydrogenase (ubiquinone) (EC 1.3.5.1): Ascaris suum SDHB (O44074), SDHD1 (P92507), SDHD2 (Q8WSR2), SDHA2 (Q8WSR3); Bos taurus; Neurospora crassa; Rattus norvegicus; Shewanella frigidimarina fccA (P0C278), fccA (Q07WU7)
   fumarate reductase (menaquinone) (EC 1.3.5.4): Escherichia coli; Helicobacter pylori; Mycobacterium bovis; Mycobacterium smegmatis; Mycobacterium tuberculosis
   activators (+): Fumarate; Malonate
   inhibitors (-): Malonate; Oxaloacetate
2. Succinate + Ubiquinone <-> Fumarate + Ubiquinol
   succinate dehydrogenase (ubiquinone) (EC 1.3.5.1): Escherichia coli Q1REK2
   inhibitors (-): Malonate; Oxaloacetate
3. NADH + H+ + Acceptor <-> NAD+ + Reduced acceptor
4. NADH + H+ + 2,6-Dichloroindophenol <-> NAD+ + Reduced 2,6-dichlorophenolindophenol
   ferredoxin---NADP+ reductase (EC 1.18.1.2): Mycobacterium tuberculosis fprA (P9WIQ3)
   Acting on other nitrogenous compounds as donors (EC 1.7): Bacillus subtilis azoR2 (O32224)
   With NAD(+) or NADP(+) as acceptor (EC 1.1.1): Homo sapiens AIFM1 (O95831); Mus musculus Aifm1 (Q9Z0X1)
   phenol 2-monooxygenase (EC 1.14.13.7): Bacillus thermoglucosidasius pheA2 (Q9LAG2)
   nicotine blue oxidoreductase (EC 1.1.1.328): Arthrobacter nicotinovorans nboR (Q93NF6)
   ribosyldihydronicotinamide dehydrogenase (quinone) (EC 1.10.5.1): Homo sapiens NQO2 (P16083)
   NAD(P)H dehydrogenase (quinone) (EC 1.6.5.2): Homo sapiens NQO1 (P15559)
   NADH dehydrogenase (EC 1.6.99.3): Homo sapiens
   cofactors: FAD; Riboflavin-5-phosphate
5. NADH + H+ + Cytochrome b5 <-> NAD+ + Reduced cytochrome b5
   NADH dehydrogenase (EC 1.6.99.3): Homo sapiens
6. NADH + H+ + Cytochrome c <-> NAD+ + Reduced cytochrome c
   unspecific monooxygenase (EC 1.14.14.1): Bacillus subtilis cypB (O08336), cypD (O08394)
   NADPH---hemoprotein reductase (EC 1.6.2.4): Gallus gallus
   With NAD(+) or NADP(+) as acceptor (EC 1.5.1): Escherichia coli hpaC (Q57501)
   aquacobalamin reductase (EC 1.16.1.3): Homo sapiens
   nitric oxide dioxygenase (EC 1.14.12.17): Escherichia coli hmp (P24232)
   With NAD(+) or NADP(+) as acceptor (EC 1.1.1): Homo sapiens AIFM1 (O95831); Mus musculus Aifm1 (Q9Z0X1)
   cytochrome-b5 reductase (EC 1.6.2.2): Rattus norvegicus Cyb5r4 (Q68EJ0)
   NADH dehydrogenase (EC 1.6.99.3): Homo sapiens
7. NADH + 2 Hexacyanoferrate(III) <-> NAD+ + H+ + 2 Hexacyanoferrate(II)
   cytochrome-b5 reductase (EC 1.6.2.2): Rattus norvegicus Cyb5r4 (Q68EJ0); Sus scrofa CYB5R3 (P83686)
   ferredoxin---NADP+ reductase (EC 1.18.1.2): Mycobacterium tuberculosis fprA (P9WIQ3); Plasmodium falciparum FNR (C6KT68); Zea mays Q41736
   NADH peroxidase (EC 1.11.1.1): Enterococcus faecalis npr (P37062)
   Oxidoreductases (EC 1): Saccharomyces cerevisiae CYC2 (P38909)
   With NAD(+) or NADP(+) as acceptor (EC 1.1.1): Homo sapiens AIFM1 (O95831); Mus musculus Aifm1 (Q9Z0X1)
   NADH:ubiquinone reductase (non-electrogenic) (EC 1.6.5.9): Beta vulgaris
   ferric-chelate reductase (NADH) (EC 1.16.1.7): Beta vulgaris
   NADH dehydrogenase (EC 1.6.99.3): Homo sapiens; Saccharomyces cerevisiae NDE1 (P40215), NDE2 (Q07500)
   NAD(P)H dehydrogenase (quinone) (EC 1.6.5.2): Archaeoglobus fulgidus AF_0343 (O29904); Escherichia coli wrbA (P0A8G6)
   nitric-oxide synthase (EC 1.14.13.39): Rattus norvegicus Nos1 (P29476)
   cofactors: FAD; Riboflavin-5-phosphate
8. 2 Ferricytochrome c + Ubiquinol <-> 2 Ferrocytochrome c + Ubiquinone
   ubiquinol---cytochrome-c reductase (EC 7.1.1.8): Bos taurus
   inhibitors (-): Famoxadone; Methoxyacrylate stilbene
9. NAD+ + Ubiquinol <-> NADH + H+ + Ubiquinone
   NADH:ubiquinone reductase (non-electrogenic) (EC 1.6.5.9): Beta vulgaris
   NADH dehydrogenase (EC 1.6.99.3): Bos taurus; Rattus norvegicus
10. O2 + 4 Ferrocytochrome c <-> 2 H2O + 4 Ferricytochrome c
   cytochrome-c oxidase (EC 1.9.3.1): Bacillus subtilis ctaD (P24010), ctaC (P24011), ctaE (P24012), ctaF (P24013); Bos taurus MT-CO1 (P00396)
   activators (+): ADP; AMP
   inhibitors (-): Formamide; Theophylline
11. H2O + Diphosphate <-> 2 Phosphate
   acid phosphatase (EC 3.1.3.2): Glycine max PAP (Q09131); Ipomoea batatas PAP1 (Q9SE00); Musa acuminata; Phaseolus vulgaris P80366; Solanum lycopersicum P83379
   inorganic diphosphatase (EC 3.6.1.1): Anabaena sp. ppa (P80562); Arabidopsis thaliana AVP1 (P31414), AVPL1 (Q56ZN6), TTM2 (Q9C664), TTM1 (Q9C9B9); Chlamydomonas reinhardtii ppa1 (Q93Y52), ppa2 (Q949J1); Clostridium perfringens CPE2055 (Q8XIQ9); Cyanidium caldarium vpp II (Q4A482); Cyanophora paradoxa P80887; Euglena gracilis P81987; Methanothrix thermoacetophila ppaC (A0B5R0); Ochromonas danica P81988; Pseudanabaena sp. ppa (P58733); Rattus norvegicus; Rhodopseudomonas palustris; Rhodopseudomonas viridis ppa (P82992); Rhodospirillum rubrum ppa (Q9RGQ1); Sorghum bicolor; Spinacia oleracea; Streptococcus gordonii; Synechocystis sp. ppa (P80507)
   adenylylsulfatase (EC 3.6.2.1): Bos taurus
   In phosphorous-containing anhydrides (EC 3.6.1): Rattus norvegicus
   Phosphoric monoester hydrolases (EC 3.1.3): Escherichia coli cca (P06961)
   alkaline phosphatase (EC 3.1.3.1): Homo sapiens ALPI (P09923)
   phosphoglycolate phosphatase (EC 3.1.3.18): Thermoplasma acidophilum Ta0175 (Q9HLQ2)
   activators (+): Ca2+; Co2+; Mg2+; Mn2+; Ni2+
   inhibitors (-): ADP; AMP; ATP; Aminomethylenediphosphonate; Bromoacetate; Ca2+; F-; Hg2+; Iodoacetamide; Iodoacetic acid; Malate; Mn2+; P1,P4-Bis(5'-adenosyl) tetraphosphate; Urea; Zn2+; p-Chloromercuribenzenesulfonate; p-Chloromercuribenzoate
   cofactors: Co2+; Fe3+; K+; Mg2+; Mn2+; Zn2+
12. ATP + Diphosphate <-> ADP + Triphosphate

Pathway: Oxidative phosphorylation (SABIO-RK).
Class: Energy Metabolism